MNXR121686: reaction in the MetaNetX namespace

Reaction: 3-hydroxyindolin-2-one (MNXM1367396) + acetate (MNXM26) + Acceptor (MNXM8975) = a reduced two electron carrier (MNXM36) + 1H-Indole-3-acetic acid, 2,3-dihydro-3-hydroxy-2-oxo- (MNXM4577)
Not balanced or not checked.

The same reaction in each source database:
- MetaCyc RXN-3942: 2-(3-hydroxy-2-oxo-1H-indol-3-yl)acetate + a reduced two electron carrier => 3-hydroxyindolin-2-one + acetate + an oxidized electron carrier
- ModelSEED rxn45764: 3-OH-2-oxindole-3-acetate + Donor-H2 = Acetate + Dioxindole + Acceptor
